Anthocyanidin 3-O-beta-D-glucoside (cpd19166) in ModelSEED biochemistry

formula C21H18O10R2, charge 0; SMILES *c1cc(-c2[o+]c3cc(O)cc([O-])c3cc2O[C@@H]2O[C@H](CO)[C@@H](O)[C@H](O)[C@H]2O)cc(*)c1O

KEGG C15539

Formed in:
- UDP-glucose + Anthocyanidin <=> UDP + H+ + Anthocyanidin 3-O-beta-D-glucoside (rxn39423)
Consumed in:
- Malonyl-CoA + Anthocyanidin 3-O-beta-D-glucoside <=> CoA + Anthocyanidin 3-O-(6-O-malonyl-beta-D-glucoside) (rxn39799)
- 4-Coumaroyl-CoA + Anthocyanidin 3-O-beta-D-glucoside <=> CoA + Anthocyanidin 3-O-[6-O-(4-hydroxycinnamoyl)-beta-D-glucoside] (rxn40095)
- UDP-xylose + Anthocyanidin 3-O-beta-D-glucoside <=> UDP + H+ + Anthocyanidin 3-O-beta-D-sambubioside (rxn40105, EC 2.4.2.51)
- UDP-glucose + Anthocyanidin 3-O-beta-D-glucoside <=> UDP + H+ + Anthocyanidin-3,5-diglucoside (rxn40111)
- UDP-glucose + Anthocyanidin 3-O-beta-D-glucoside <=> UDP + H+ + Anthocyanidin 3-O-sophoroside (rxn40112)